Pathway: lipoteichoic acid biosynthesis
Organism: Streptococcus pneumoniae (strain CGSP14)

Class: Cell wall biogenesis

Member: D-alanyl carrier protein, gene dltC (SPCG_2142), UniProt B2INJ3
  Location: Cytoplasm
  Function: Carrier protein involved in the D-alanylation of lipoteichoic acid (LTA). The loading of thioester-linked D-alanine onto DltC is catalyzed by D-alanine--D-alanyl carrier protein ligase DltA. The DltC-carried D-alanyl group is further transferred to cell membrane phosphatidylglycerol (PG) by forming an ester bond, probably catalyzed by DltD. D-alanylation of LTA plays an important role in modulating the properties of the cell wall in Gram-positive bacteria, influencing the net charge of the cell wall.
  Evidence for the pathway: by sequence model
